yqhD-dkgA
Escherichia coli K-12 MG1655, RegulonDB 14.5

Location: 3155355-3157450, forward strand
Promoter sequences: the transcription start is the capital letter

Genes in order:
1. yqhD (b3011): NADPH-dependent aldehyde reductase YqhD
2. dkgA (b3012): methylglyoxal reductase DkgA

Transcription units:
- yqhD, dkgA, from promoter yqhDp (sigma70), start -53 from yqhD, sequence ggcaagacattggcagaaatgagcattgagagccagggcgctggcgatcacaatgaaaaaCatcaggcagatcgttctctg; activated by YqhC, [2Fe-2S] cluster. Weak evidence, PMID 20676725.
- dkgA, from promoter dkgAp (sigma38), start -52 from dkgA, sequence cccgctaagctttttacgcctcaaactttcgttttcgggcatttcgtccagacttaagttCacaacacctcaccggagcct; activated by ppGpp. Weak evidence.
